Curated chemical-gene interactions, Comparative Toxicogenomics Database
Organism: Homo sapiens

The compound results in decreased activity of protein:
- KCNH2 (PMID 28551711)

Compound: naftifine (MeSH C029178)
